Protein ATP1B4 (gene ATP1B4, UniProt Q9UN42, HMDBP01310); also called X,K-ATPase subunit beta-m, X/potassium-transporting ATPase subunit beta-m

Organism: Homo sapiens
Location: Single-pass type II membrane protein; Nucleus inner membrane
General function: Involved in sodium:potassium-exchanging ATPase activity
Specific function: May act as a transcriptional coregulator during muscle development through its interaction with SNW1. Has lost its ancestral function as a Na,K-ATPase beta-subunit
Domains: Na_K-ATPase (PF00287)

Associated metabolites
Sodium; Clotrimazole; Adenosine triphosphate; Magnesium; Potassium; ADP; Phosphate; Water

Gene Ontology
Component: membrane; cell part
Function: transmembrane transporter activity; sodium:potassium-exchanging atpase activity; potassium-transporting atpase activity; potassium ion transmembrane transporter activity; substrate-specific transmembrane transporter activity; ion transmembrane transporter activity; cation transmembrane transporter activity; inorganic cation transmembrane transporter activity; monovalent inorganic cation transmembrane transporter activity; transporter activity
Process: nucleobase, nucleoside and nucleotide metabolic process; atp biosynthetic process; purine nucleotide biosynthetic process; nucleotide metabolic process; nucleoside phosphate metabolic process; potassium ion transport; nucleobase, nucleoside, nucleotide and nucleic acid metabolic process; cellular nitrogen compound metabolic process; nitrogen compound metabolic process; metabolic process; sodium ion transport; purine nucleoside triphosphate biosynthetic process; ion transport; cation transport; purine ribonucleoside triphosphate biosynthetic process; purine nucleotide metabolic process; transport; establishment of localization; monovalent inorganic cation transport

References
PMID 15489334, PMID 10456317, PMID 14656723, PMID 17592128